Pathway figure: High fat diet disrupts Insulin signalling Pathway
Paper: Integrated profiling of adiponectin and cytokine signaling pathways in high-fat diet-induced MASLD reveals early markers of disease progression. Rabia Johnson, et al. Sci Rep. 2025;15(NA). PMC12137631, F3
Candidate Homo sapiens genes, from OCR of the figure and alias matching: PIK3CA, IRS1, INSR, PIK3R1, PTPN1, G6PD

Caption: High fat diet disrupts Insulin signalling Pathway. Search Tool for the Retrieval of Interacting Genes/Proteins analysis (STRING) analysis confirmed a strong interaction between differentially expressed genes and known protein-protein interaction in the insulin signalling pathway
